Pathway figure: Utilization of methylotrophic E. coli for the bioproduction of organic acids
Paper: Industrial applicability of enzymatic and whole-cell processes for the utilization of C1 building blocks. Giovanni Davide Barone, et al. Nat Commun. 2025;16(NA). PMC12316909, F5
Possible Homo sapiens genes, matched automatically to the figure's text: MDH2, FGL1, HPS1, AP3B1, GPI, MTCO2P12

Caption: To enable MeOH assimilation, three genes were expressed heterologously in E. coli: a MDH (encoded by mdh), a 3-hexulose 6-phosphate synthase (hps), and a 6-phospho 3-hexuloisomerase (phi). This synthetic chassis was utilized for the biosynthesis of lactic acid, itaconic acid, p-aminobenzoic acid, and polyhydroxybutyrate, exploiting different metabolites from various endogenous pathways (pyruvate or acetyl-CoA, TCA or chorismate pathway, respectively)145
